Operon: yhgE
Organism: Escherichia coli K-12 MG1655
Source: RegulonDB 14.5
Location: 3530715-3532439, reverse strand
Promoter sequences: the transcription start is the capital letter

Genes in order:
1. yhgE (b3402): putative transport protein YhgE

Transcription units:
- yhgE; activated by ArcA-phosphorylated. Weak evidence.
